MNXR155253: CDP-choline: diacylglycerol choline phosphotransferase (16:1(9Z)/16:1(9Z))

Reaction: Phosphatidylcholine(16:1(9Z)/16:1(9Z)) (MNXM1093732) + CMP (MNXM1103302) = CDP-choline (MNXM1103046) + 1,2-Diacyl-sn-glycerol (dihexadec-9-enoyl, n-C16:1) (MNXM3774)
Not balanced or not checked.
Compounds:
- Phosphatidylcholine(16:1(9Z)/16:1(9Z)) (MNXM1093732; biggM:pc161)
- CMP (MNXM1103302; chebi:60377), C9H12N3O8P, charge -2, SMILES NC1=NC(=O)N([C@@H]2O[C@H](COP(=O)([O-])[O-])[C@@H](O)[C@H]2O)C=C1
- CDP-choline (MNXM1103046; chebi:58779), C14H25N4O11P2, charge -1, SMILES C[N+](C)(C)CCOP(=O)([O-])OP(=O)([O-])OC[C@H]1O[C@@H](N2C=CC(N)=NC2=O)[C@H](O)[C@@H]1O
- 1,2-Diacyl-sn-glycerol (dihexadec-9-enoyl, n-C16:1) (MNXM3774; biggM:12dgr161), C35H64O5, charge 0, SMILES CCCCCCC=CCCCCCCCC(=O)OCC(CO)OC(=O)CCCCCCCC=CCCCCCC

The same reaction in each source database:
- BiGG CHOPT_HDE_HDE_c (CDP-choline: diacylglycerol choline phosphotransferase (16:1(9Z)/16:1(9Z))): CMP C9H12N3O8P + H+ + Phosphatidylcholine(16:1(9Z)/16:1(9Z)) = 1,2-Diacyl-sn-glycerol (dihexadec-9-enoyl, n-C16:1) + CDPcholine C14H25N4O11P2
